Synthesis of Leukotrienes (LT) and Eoxins (EX)

Organism: Homo sapiens
Source: Reactome R-HSA-2142691; GO: leukotriene metabolic process (GO:0006691)

Leukotrienes (LTs) are biologically active molecules formed in response to inflammatory stimuli. They cause contraction of bronchial smooth muscles, stimulation of vascular permeability, and attraction and activation of leukocytes. LTs were discovered in 1938 and were termed the "slow release substance" (SRS) until their structures were determined in 1979 and they were then renamed to leukotrienes. LTs are derived from arachidonate through action by arachidonate 5-lipoxygenase (ALOX5). Cysteinyl leukotrienes (LTC4, LTD4, and LTE4) are generated as products derived from leukotriene A4 (LTA4). Eoxins are generated from leukotrienes (LTs) and resemble cysteinyl leukotrienes but have a different three-dimensional structure (Murphy & Gijon 2007, Hammarstrom 1983, MA.Claesson 2009, Vance & Vance 2008, Buczynski et al. 2009).
PMID: 17623009, 6311078, 19130894, 19244215

Part of: Arachidonate metabolism

Steps, following the curated links (steps without a link are placed after those that make their inputs):

Step 1: ALOX5 is phosphorylated by MAPKAP2
Equation: ALOX5:Ca2+:Fe2+ + ATP => ADP + p-S272-ALOX5:Ca2+:Fe2+ + H+
Takes place in: cytosol
Catalyst: p-MAPKAPK2, protein serine/threonine kinase activity (EC 2.7.11.-)
Arachidonate 5-lipoxygenase (ALOX5) catalyzes the first step in leukotriene biosynthesis and has a key role in inflammatory processes. ALOX5 is phosphorylated by MAPKAPK2; MAPKAPK2 is stimulated by arachidonate.
Where:
  ALOX5:Ca2+:Fe2+ = complex of 2 Ca2+, Fe2+, ALOX5(1-674)
  p-S272-ALOX5:Ca2+:Fe2+ = complex of 2 Ca2+, p-S272-ALOX5, Fe2+
  p-S272-ALOX5: with O-phospho-L-serine at 272
  p-MAPKAPK2: with O-phospho-L-threonine at 222, O-phospho-L-serine at 272, O-phospho-L-threonine at 334
PMID: 11844797, 10779545
Leads to: step 2

Step 2: Oxidation of arachidonic acid to 5-HpETE
Equation: AA + O2 => 5S-HpETE
Takes place in: cytosol
Catalyst: ALOX5:FLAP:LTC4S [nuclear envelope], oxidoreductase activity (active unit: p-S272-ALOX5) (EC 1)
Arachidonate 5-lipoxygenase (ALOX5) catalyzes the formation of leukotriene A4 (LTA4) from arachidonate in a two-step process. First, arachidonic acid AA is oxidized to form 5S-hydroperoxyeicosatetranoic acid (5S-HpETE) (Rouzer et al. 1988, Rouzer & Samuelsson 1987, Rouzer et al. 1986).
Where:
  AA = arachidonate
  ALOX5:FLAP:LTC4S = complex of FLAP trimer, LTC4S trimer, p-S272-ALOX5:Ca2+:Fe2+
  FLAP trimer = complex of 3 ALOX5AP
  LTC4S trimer = complex of 3 LTC4S
PMID: 3006030, 3118366, 3164719
Follows, from another pathway: SLC27A1 transports arachidonate across the ER membrane (in Arachidonate metabolism)
Leads to: step 3
Leads on, in another pathway, to: 5S-HpETE is reduced to 5S-HETE by GPX1/2/4 (in Synthesis of 5-eicosatetraenoic acids)

Step 3: 5S-HpETE is dehydrated to LTA4 by ALOX5
Equation: 5S-HpETE => LTA4 + H2O
Takes place in: cytosol
Catalyst: ALOX5:FLAP:LTC4S [nuclear envelope], oxidoreductase activity (active unit: p-S272-ALOX5) (EC 1)
In the second step of the formation of leukotriene A4 (LTA4) from arachidonate, arachidonate 5-lipoxygenase (ALOX5) converts 5S-hydroperoxyeicosatetranoic acid (5S-HpETE) to an allylic epoxide, leukotriene A4 (LTA4) (Rouzer et al. 1988, Rouzer & Samuelsson 1987, Rouzer et al. 1986).
Where:
  LTA4 = leukotriene A4(1-)
PMID: 3006030, 3118366, 3164719
Leads to: step 19, step 11, step 4, step 15
Leads on, in another pathway, to: LTA4 translocates from neutrophil cytosol to platelet cytosol (in Biosynthesis of Lipoxins (LX))

Step 4: LTA4 is hydrolyzed to LTB4
Equation: LTA4 + H2O => LTB4
Takes place in: cytosol
Catalyst: LTA4H:Zn2+, leukotriene-A4 hydrolase activity (EC 3.3.2.6)
Leukotriene A4 hydrolase (LTA4H) is a monomeric, soluble enzyme that catalyzes the hydrolysis of the allylic epoxide leukotriene A4 (LTA4) to the dihydroxy acid leukotriene B4 (LTB4) (Radmark et al. 1984, McGee & Fitzpatrick 1985).
Where:
  LTB4 = leukotriene B4(1-)
  LTA4H:Zn2+ = complex of LTA4H, Zn2+
PMID: 6490615, 2995393
Leads to: step 5, step 10

Step 5: CYP4F2, 4F3 20-hydroxylate LTB4
Equation: NADPH + LTB4 + O2 + H+ => H2O + 20OH-LTB4 + NADP+
Takes place in: cytosol
Catalyst: Cytochrome P450 (CYP4F2/4F3 based) [endoplasmic reticulum membrane], leukotriene-B4 20-monooxygenase activity (EC 1.14.14.94)
Leukotriene B4 (LTB4) is formed from arachidonate and is a potent inflammatory mediator. LTB4's activity is terminated by formation of its omega hydroxylated metabolite, 20-hydroxyleukotriene B4 (20OH-LTB4), catalysed by CYP4F2 primarily in human liver (Jin et al. 1998) and also by CYP4F3 (Kikuta et al. 1998).
Where:
  20OH-LTB4 = 20-hydroxy-leukotriene B4(1-)
  Cytochrome P450 (CYP4F2/4F3 based) = any of CYP4F2, CYP4F3, CYP4F11, CYP4F22, CYP4A11, CYP4B1, CYP4A22, CYP4F8
PMID: 9539102, 9799565
Leads to: step 6

Step 6: 20oh-LTB4 is oxidised to 20cho-LTB4 by CYP4F2/4F3
Equation: NADPH + O2 + H+ + 20OH-LTB4 => 20cho-LTB4 + 2 H2O + NADP+
Takes place in: cytosol
Catalyst: Cytochrome P450 (CYP4F2/4F3 based) [endoplasmic reticulum membrane], 20-hydroxy-leukotriene B4 omega oxidase activity
The cytochrome P450s 4F2 (CYP4F2) and F3 (CYP4F3) oxidise the omega hydroxylated metabolite, 20-hydroxyleukotriene B4 (20oh-LTB4) to form 20-aldehyde leukotriene B4 (20cho-LTB4) (Soberman et al. 1988).
Where:
  20cho-LTB4 = 20-oxoleukotriene B4(1-)
PMID: 2836406
Leads to: step 7, step 8

Step 7: 20cho-LTB4 is oxidised to 20cooh-LTB4 by ALDH
Equation: NADPH + O2 + 20cho-LTB4 + H+ => 20cooh-LTB4 + H2O + NADP+
Takes place in: cytosol
Catalyst: ALDH, 20-aldehyde-leukotriene B4 20-monooxygenase activity
An aldehyde dehydrogenase (ALDH) yet to be cloned in humans has been observed to oxidise 20-aldehyde leukotriene B4 (20cho-LTB4) to form 20-carboxy leukotriene B4 (20cooh-LTB4) (Sutyak et al. 1989).
Where:
  20cooh-LTB4 = 20-hydroxy-20-oxoleukotriene B4(2-)
PMID: 2549038
Leads to: step 9

Step 8: 20cho-LTB4 is oxidised to 20cooh-LTB4 by CYP4F2/4F3
Equation: NADPH + O2 + 20cho-LTB4 + H+ => 20cooh-LTB4 + H2O + NADP+
Takes place in: cytosol
Catalyst: Cytochrome P450 (CYP4F2/4F3 based) [endoplasmic reticulum membrane], 20-aldehyde-leukotriene B4 20-monooxygenase activity
The cytochrome P450s 4F2 (CYP4F2) and F3 (CYP4F3) oxidise 20-aldehyde leukotriene B4 (20cho-LTB4) to form 20-carboxy leukotriene B4 (20cooh-LTB4) (Soberman et al. 1988).
PMID: 2836406
Leads to: step 9

Step 9: 20cooh-LTB4 is converted to 18cooh-LTB4
Equation: 20cooh-LTB4 => 18cooh-LTB4
Takes place in: cytosol
Once omega-oxidation has occurred, 20-carboxy leukotriene B4 (20cooh-LTB4) can be further metabolized by beta-oxidation at its omega end into 18-carboxy-LTB4 (18cooh-LTB4) (Berry et al. 2003, Wheelan et al. 1999). The actual human enzyme or enzymes involved have yet to be identified.
Where:
  18cooh-LTB4 = 18-hydroxy-18-oxo-dinorleukotriene B4
PMID: 9862787, 12709426

Step 10: LTB4 is oxidised to 12-oxoLTB4 by PTGR1
Equation: LTB4 + NADP+ => NADPH + 12-oxoLTB4 + H+
Takes place in: cytosol
Catalyst: PTGR1, leukotriene B4 12-hydroxy dehydrogenase activity
Prostaglandin reductase 1 (PTGR1) aka LTB4DH metabolizes eicosanoids by catalysing the oxidation of leukotriene B4 (LTB4) to form 12-oxo-Leukotriene B4 (12-oxoLTB4) aka 12-Keto-LTB4. The gene was originally cloned as leukotriene B4 12-hydroxydehydrogenase (LTB4DH) but was later discovered to have dual functionality as a prostaglandin reductase (Yokomizo et al. 1996). This reaction has been inferred from a reaction in pigs (Yokomizo et al. 1993, Ensor et al. 1998).
Where:
  12-oxoLTB4 = 12-dehydro-leukotriene B4(1-)
PMID: 8576264, 8394361, 9461497

Step 11: LTA4 is converted to LTC4 by LTC4S
Equation: GSH + LTA4 => LTC4
Takes place in: cytosol
Catalyst: ALOX5:FLAP:LTC4S [nuclear envelope], leukotriene-C4 synthase activity (active unit: LTC4S trimer) (EC 4.4.1.20)
Leukotriene A4 conjugates with reduced glutathione (GSH) to produce leukotriene C4 (LTC4). This conjugation is mediated by the homodimeric, perinuclear membrane-bound enzyme leukotriene C4 synthase (LTC4S) (Lam et al. 1994, Welsch et al. 1994). LTC4S differs from cytosolic and microsomal GSH-S-transferases by having a very narrow substrate specificity and the inability to conjugate xenobiotics.
Where:
  GSH = glutathionate(1-)
  LTC4 = leukotriene C4(2-)
PMID: 7937884, 8052639
Leads to: step 12

Step 12: ABCC1 mediates LTC4 export from the cell
Equation: LTC4 [cytosol] + H2O [cytosol] + ATP [cytosol] => ADP [cytosol] + Pi [cytosol] + LTC4 [extracellular region] + H+ [cytosol]
Catalyst: ABCC1 [plasma membrane], ABC-type transporter activity
On formation, leukotriene C4 (LTC4) is exported to the extracellular region by the ABCC1 transporter (Sjolinder et al. 1999, Leier et al. 1994, Lam et al. 1989) and processed further by cleavage reactions.
PMID: 10064732, 2753893
Leads to: step 13

Step 13: GGT1, 5 dimers hydrolyse LTC4 to LTD4
Equation: H2O + LTC4 => L-Glu + LTD4
Takes place in: extracellular region
Catalyst: GGT1, 5 dimers [plasma membrane], glutathione gamma-glutamate hydrolase (EC 3.4.19.13)
The reversible conversion of leukotriene C4 (LTC4) to leukotriene D4 (LTD4) is catalysed by gamma-glutamyl transferases 1 (GGT1) and 5 (GGT5). GGTs are present on the outer surface of plasma membranes and are a heterodimer of a heavy and a light chain. Its action involves the hydrolysis of the gamma-glutamyl peptide bond of glutathione and glutathione conjugates, releasing glutamate. In this example, LTC4 is a glutathione conjugate that is hydrolysed to LTD4 (Anderson et al. 1982, Wickham et al. 2011).
Where:
  L-Glu = L-glutamate(1-)
  LTD4 = leukotriene D4(1-)
  GGT1, 5 dimers = any of GGT1 dimer, GGT5 dimer
  GGT1 dimer = complex of GGT1(381-569), GGT1(1-380)
  GGT5 dimer = complex of GGT5(388-586), GGT5(1-387)
PMID: 21447318, 6122208

Step 14: Further cleavage of LTD4 forms LTE4
Equation: H2O + LTD4 => Gly + LTE4
Takes place in: extracellular region
Catalyst: DPEP1,2 dimers [plasma membrane], dipeptidase activity (EC 3.4.13.21, 3.4.13.19, 3.4.13.18)
Another outer surface membrane-bound, homodimeric enzyme, dipeptidase, existing in two forms DPEP1 (Adachi et al. 1989) and DPEP2 (Lee et al. 1983, Raulf et al. 1987), further hydrolyses leukotriene D4 (LTD4) to leukotriene E4 (LTE4), cleaving a glycine residue in the process.
Where:
  Gly = glycine zwitterion
  LTE4 = leukotriene E4(1-)
  DPEP1,2 dimers = any of DPEP1 dimer, DPEP2 dimer
  DPEP1 dimer = complex of 2 DPEP1, Zn2+
  DPEP2 dimer = complex of Zn2+, 2 DPEP2
PMID: 2768222, 3563417, 6293969

Step 15: LTA4 is converted to EXA4 by ALOX15
Equation: LTA4 => EXA4
Takes place in: cytosol
Catalyst: ALOX15:Fe2+, leukotriene-C4 synthase activity (EC 4.4.1.20)
Analogous to arachidonate 5-lipoxygenase (ALOX5) biosynthesis of leukotriene A4 (LTA4), arachidonate 15-lipoxygenase (ALOX15) can form an epoxide across C-14 and C-15 to form 14,15-LTA4 aka eoxin A4 (EXA4) (Feltenmark et al. 2008, Claesson et al. 2008).
Where:
  EXA4 = eoxin A4(1-)
  ALOX15:Fe2+ = complex of ALOX15, Fe2+
PMID: 18647347, 18184802
Leads to: step 16

Step 16: EXA4 is converted to EXC4 by LTC4S
Equation: EXA4 + GSH => EXC4
Takes place in: cytosol
Catalyst: ALOX5:FLAP:LTC4S [nuclear envelope], eoxin C4 synthase activity (active unit: LTC4S trimer)
In addition to its role converting leukotriene A4 (LTA4) into leukotriene C4 (LTC4), the enzyme leukotriene C4 synthase (LTC4S) analogously converts eoxin A4 (EXA4), with reduced glutathione (GSH), to eoxin C4 (EXC4) (Feltenmark et al. 2008, Claesson et al. 2008).
Where:
  EXC4 = eoxin C4
PMID: 18647347, 18184802
Leads to: step 17

Step 17: EXC4 is converted to EXD4 by GGT
Equation: EXC4 => L-Glu + EXD4
Takes place in: cytosol
Catalyst: GGT, eoxin D4 synthase activity
In an analogous reaction to the formation of leukotriene D4 (LTD4), eoxin C4 (EXC4) is converted to eoxin D4 (EXD4) by a class of gamma-glutamyltransferase (GGT) (Feltenmark et al. 2008, Claesson et al. 2008) which has not yet been identified.
Where:
  EXD4 = eoxin D4
PMID: 18647347, 18184802
Leads to: step 18

Step 18: EXD4 is converted to EXE4 by DPEP
Equation: H2O + EXD4 => L-glycine + EXE4
Takes place in: cytosol
Catalyst: DPEP, eoxin E4 synthase activity
In an analogous reaction to the formation of leukotriene E4 (LTE4), eoxin D4 (EXD4) is converted to eoxin E4 (EXE4) by a dipeptidase (DPEP) (Feltenmark et al. 2008, Claesson et al. 2008) which has not yet been identified.
Where:
  L-glycine = glycine zwitterion
  EXE4 = eoxin E4
PMID: 18647347, 18184802

Step 19: LTA4 is hydrolysed to 6t-/6t,12epi-LTB4
Equation: LTA4 + H2O => 6t/6t,12epi-LTB4
Takes place in: cytosol
Non-enzymatic hydrolysis of the leukotriene A4 (LTA4) epoxide bond creates 6-trans leukotriene B4 (6t-LTB4) and 6-trans,12-epi leukotriene B4 (6t,12epi-LTB4) stereoisomers (Mansour & Agha 1999, Sirois et al. 1985).
Where:
  6t/6t,12epi-LTB4 = any of 6t-LTB4, 6t,12epi-LTB4
  6t-LTB4 = 6-trans-leukotriene B4(1-)
  6t,12epi-LTB4 = Delta(6)-trans-12-epi-leukotriene B4(1-)
PMID: 2998743, 10741385

Step 20: ALOX5 binds ALOX5 inhibitors
Equation: ALOX5:FLAP:LTC4S [nuclear envelope] + ALOX5 inhibitors [cytosol] => ALOX5:ALOX5 inhibitors [nuclear envelope]
Eicosanoids, oxygenated, 20-carbon fatty acids, are autocrine and paracrine signaling molecules that modulate physiological processes including pain, fever, inflammation, blood clot formation, smooth muscle contraction and relaxation, and the release of gastric acid. Eicosanoids are synthesized in humans primarily from arachidonate (AA) that is released from membrane phospholipids. Once released, AA can be acted on by various enzymes to form different eicosanoids. Arachidonate lipoxygenase 5 (ALOX)5 form leukotrienes (LTs) and eicosatetraenoates (ETEs) from AA. LTs and ETEs are biologically active molecules formed in response to inflammatory stimuli. They cause contraction of bronchial smooth muscles, stimulation of vascular permeability, and attraction and activation of leukocytes. When produced in excess, these molecules may contribute to a wide range of pathological inflammatory responses.
ALOX5 inhibitors are compounds that slow or stop the action of the ALOX5 enzyme, which is responsible for the production of inflammatory LTs and ETEs. Zileuton blocks the activity of ALOX5 (Carter et al. 1991). Zileuton is used in the treatment of acne vulgaris (Zouboulis 2005, Zouboulis et al. 2009) and for the prophylaxis and chronic treatment of allergic asthma (Bruno et al. 2018, Morina et al. 2016). Meclofenamic acid is a non-steroidal anti-inflammatory drug (NSAID) used for the relief of mild to moderate pain, for the treatment of primary dysmenorrhea and for the treatment of idiopathic heavy menstrual blood loss. It is also used for relief of the signs and symptoms of acute and chronic rheumatoid arthritis and osteoarthritis. In vitro meclofenamic acid was found to be an inhibitor of human ALOX5 activity (Boctor et al. 1986). Balsalazide, olsalazine and sulfasalazine are all pro-drugs that are enzymatically cleaved in the colon to produce the anti-inflammatory agent mesalazine (5-aminosalicylic acid, 5-ASA, mesalazine (Klotz 1985, Selby et al. 1985, Sharon et al. 1978, Hawkey et al. 1985, Neilsen et al. 1987). Once metabolised, 5-ASA acts locally in the colon to reduce inflammation in conditions such as inflammatory bowel disease and ulcerative colitis (Wiggins & Rajapakse 2009, Rask-Madsen et al. 1992, Singer et al. 2006, Hoult 1986, Feagan & Macdonald 2012).
Where:
  ALOX5 inhibitors = any of zileuton, balsalazide, olsalazine, sulfasalazine, CL-583
  zileuton = zileuton [Guide to Pharmacology:5297]
  balsalazide = balsalazide [Guide to Pharmacology:11569]
  olsalazine = olsalazine [Guide to Pharmacology:11578]
  sulfasalazine = sulfasalazine [Guide to Pharmacology:4840]
  CL-583 = meclofenamic acid [Guide to Pharmacology:7219]
  ALOX5:ALOX5 inhibitors = complex of ALOX5:FLAP:LTC4S, ALOX5 inhibitors
PMID: 2866075, 15604543, 2864155, 23076889, 19743890, 27046942, 1359745, 1848634, 16795963, 3933675, 2877850, 3020588, 2882965, 30669, 29133059, 20436887

Members (20): ABCC1, ALOX15, ALOX5, ALOX5AP, CYP4A11, CYP4A22, CYP4B1, CYP4F11, CYP4F2, CYP4F22, CYP4F3, CYP4F8, DPEP1, DPEP2, GGT1, GGT5, LTA4H, LTC4S, MAPKAPK2, PTGR1